Data on one enzyme class from the literature (BRENDA) (part 1 of 3)

Reaction and mechanism:
- release of an N-terminal amino acid with a preference for large hydrophobic amino-terminus residues (M161 is involved in substrate binding at the active site cleft); Streptomyces griseus [Greenblatt 1997]
- release of an N-terminal amino acid with a preference for large hydrophobic amino-terminus residues (catalytic mechanism, Asp160, Met161, Gly201, Arg202, and Phe219 are involved, active site structure, modeling of enzyme-substrate complex); Streptomyces griseus [Gilboa 2000]
- release of an N-terminal amino acid with a preference for large hydrophobic amino-terminus residues (catalytic mechanism, high preference towards large hydrophobic amino terminus residues, active site structure, Glu131 is involved in the catalytic mechanism, enzyme-substrate and enzyme-product complex modeling); Streptomyces griseus [Gilboa 2001]
- release of an N-terminal amino acid with a preference for large hydrophobic amino-terminus residues (catalytic pathway and reaction mechanism, catalytic residues are Glu131 and Tyr246, Tyr246 is involved in stabilization of the reaction transition state intermediate, also residue Glu151 is involved); Streptomyces griseus [Fundoiano-Hershcovitz 2004]
- release of an N-terminal amino acid with a preference for large hydrophobic amino-terminus residues (hydrolyses peptide bonds formed by terminal hydrophobic amino acids such as leucine, methionine, and phenylalanine); Streptomyces griseus [Maras 1996]
- release of an N-terminal amino acid with a preference for large hydrophobic amino-terminus residues (preference for hydrophobic residues at the ultimate and the penultimate positions, D-amino acids at these positions reduce the activity, activity is not restricted by the length of substrate chains); Streptomyces griseus [Vosbeck 1975]
- release of an N-terminal amino acid with a preference for large hydrophobic amino-terminus residues (raction mechanism, catalytic residues are Glu131 and Tyr246, residues Arg202 and Asp160 stabilize the reaction intermediate together with Glu131); Streptomyces griseus [Reiland 2004]
- release of an N-terminal amino acid with a preference for large hydrophobic amino-terminus residues (the enzyme prefers large hydrophobic aminoterminal residues, Glu131, Asp160, and Arg202 are involved in binding of the N-terminal substrate amino acid, substrate binding and reaction mechanism, tetrahedral reaction intermediate, modelling of the enzyme-substrate and enzyme-product complexes); Streptomyces griseus [Gilboa 2000]
- release of an N-terminal amino acid with a preference for large hydrophobic amino-terminus residues catalytic reaction mechanism, a single proton transfer is involved in catalysis at pH 8.0, whereas two proton transfers are implicated at pH 6.5, involvement of a zinc-bound hydroxide as the reaction nucleophile, Tyr246 polarizes the carbonyl carbon and stabilizes the transition state, enzyme-substrate interaction, overview; Streptomyces griseus [Hershcovitz 2007]

Natural substrates and products:
- aminopeptidases are involved in peptides processing and degradation, and are important in uptake of nutrients, regulation, overview; Streptomyces griseus [Jankiewicz 2003]
- peptide + H2O -> ?; Streptomyces griseus [Gilboa 2000, Spungin 1989, Ben-Meir 1993, Maras 1996, Papir 1998, Vosbeck 1975, Almog 1993, Greenblatt 1997, Ni 2003, Gilboa 2001]

Substrates and products:
- no activity with Gly-Pro-4-nitroanilide and Ala-Pro-4-nitroanilide, no acitivity with Xaa-Pro N-terminal sequences, glycine-4-nitroanilide and acidic amino acid 4-nitroanilide are very poor substrates; Streptomyces griseus [Ben-Meir 1993]
- no activity with L-Glu-4-nitroanilide, D-Phe-4-nitroanilide, and D-Leu-4-nitroanilide; Streptomyces septatus, Streptomyces septatus TH-2 [Arima 2004]
- no activity with L-Glu-4-nitroanilide, L-Arg-4-nitroanilide, D-Phe-4-nitroanilide, and D-Leu-4-nitroanilide, L-Ala-4-nitroanilide and L-Pro-4-nitroanilide are poor substrates; Streptomyces griseus [Arima 2004]
- substrate specificities of recombinant wild-type and F221 mutant enzymes, overview; Streptomyces septatus, Streptomyces septatus TH-2 [Arima 2005]
- substrates with blocked amino groups are partially hydrolyzed, poor activity with Val-Gly, Val-Leu, and Trp-Leu, Gly-Gly-Gly and D-leucine-D-leucine are no substrates; Streptomyces griseus [Vosbeck 1975]
- the enzyme is active toward various peptides with different N-terminal side chains and specific toward hydrophobic ones, the enzyme also exhibits a significant activity toward the hydrolysis of the phosphodiester bis(p-nitrophenyl)phosphate, overview, active site structure involves the three auxiliary amino acid side chains of Tyr246, Glu131, and Arg202 that are involved in catalysis, modeling of substrate binding using the crystal structure of the enzyme, overview, the activity shows proton inventory and viscosity dependence, overview; Streptomyces griseus [Ercan 2006]
- the enzyme shows broad substrate specificity preferring N-terminal Leu or Met and Phe, but is not able to hydrolyse peptide substrates bonds with formed by acidic amino acids in the P1 position or proline in the P1 or P1' position; Streptomyces griseus [Jankiewicz 2003]
- 4-nitrophenyl phenylphosphonate + H2O -> 4-nitrophenol + phenylphosphonate; Streptomyces sp. [Ercan 2000]
- Ala-4-nitroanilide + H2O -> Ala + 4-nitroaniline; Streptomyces griseus [Ercan 2006]
- Arg-4-nitroanilide + H2O -> Arg + 4-nitroaniline; Saccharomyces cerevisiae [Herrera-Camacho 2004]
- Arg-4-nitroanilide + H2O -> Arg + 4-nitroaniline (105.2% of the activity with Lys-4-nitroanilide); Saccharomyces cerevisiae [Herrera-Camacho 2000]
- beta-Ala-OBzl + beta-Ala-OBzl -> (beta-Ala)2-OBzl + benzyl alcohol; Streptomyces thermocyaneoviolaceus, Streptomyces thermocyaneoviolaceus NBRC14271 [Arima 2010b]
- bis(4-nitrophenyl) phosphate + H2O -> 4-nitrophenol + phosphate; Streptomyces sp. [Ercan 2000]
- bis(4-nitrophenyl) phosphate + H2O -> ? (assay at pH 8.0, 30°C); Streptomyces griseus [Ercan 2010]
- bis(p-nitrophenyl)phosphate + H2O -> ?; Streptomyces griseus [Ercan 2006]
- casein + H2O -> ?; Streptomyces griseus [Ni 2003]
- D-Arg-OMe + L-Pro-OBzl -> c(L-Pro-D-Arg) + benzyl alcohol + methanol; Streptomyces thermocyaneoviolaceus [Arima 2010a]
- D-Arg-OMe + L-Pro-OBzl -> L-Pro-D-Arg-OMe + benzyl alcohol; Streptomyces thermocyaneoviolaceus [Arima 2010a]
- D-Leu-OBzl + D-Leu-OBzl -> D-Leu-D-Leu-OBzl + benzyl alcohol; Streptomyces thermocyaneoviolaceus [Arima 2010a]
- D-Leu-OMe + D-Leu-OMe -> D-Leu-D-Leu-OMe + methanol; Streptomyces thermocyaneoviolaceus [Arima 2010a]
- D-Leu-OMe + D-Pro-OBzl -> D-Pro-D-Leu-OMe + benzyl alcohol; Streptomyces thermocyaneoviolaceus [Arima 2010a]
- D-Leu-OMe + L-Pro-OBzl -> L-Pro-D-Leu-OMe + benzyl alcohol; Streptomyces thermocyaneoviolaceus [Arima 2010a]
- D-Phe-OMe + D-Pro-OBzl -> D-Pro-D-Phe-OMe + benzyl alcohol; Streptomyces thermocyaneoviolaceus [Arima 2010a]
- D-Phe-OMe + L-Pro-OBzl -> L-Pro-D-Phe-OMe + benzyl alcohol; Streptomyces thermocyaneoviolaceus [Arima 2010a]
- D-Trp-OMe + D-Pro-OBzl -> D-Pro-D-Trp-OMe + benzyl alcohol; Streptomyces thermocyaneoviolaceus [Arima 2010a]
- D-Trp-OMe + L-Pro-OBzl -> L-Pro-D-Trp-OMe + benzyl alcohol; Streptomyces thermocyaneoviolaceus [Arima 2010a]
- D-Tyr-OMe + D-Pro-OBzl -> D-Pro-D-Tyr-OMe + benzyl alcohol; Streptomyces thermocyaneoviolaceus [Arima 2010a]
- D-Tyr-OMe + L-Pro-OBzl -> L-Pro-D-Tyr-OMe + benzyl alcohol; Streptomyces thermocyaneoviolaceus [Arima 2010a]
- D-Val-OBzl + D-Val-OBzl -> D-Val-D-Val-OBzl + benzyl alcohol; Streptomyces thermocyaneoviolaceus [Arima 2010a]
- D-Val-OMe + L-Pro-OBzl -> L-Pro-D-Val-OMe + benzyl alcohol; Streptomyces thermocyaneoviolaceus [Arima 2010a]
- Glu-4-nitroanilide + H2O -> Glu + 4-nitroaniline (5.4% of the activity with Lys-4-nitroanilide); Saccharomyces cerevisiae [Herrera-Camacho 2000]
- Gly-4-nitroanilide + H2O -> Gly + 4-nitroaniline; Streptomyces griseus [Ercan 2006]
- Gly-Leu-Gly + H2O -> ?; Streptomyces griseus [Vosbeck 1975]
- human hemoglobin alpha-chain + H2O -> ? (hydrolysis of the first few residues to proline at the 4th position); Streptomyces griseus [Vosbeck 1975]
- human hemoglobin beta-chain + H2O -> ? (hydrolysis of the first few residues to proline at the 5th position); Streptomyces griseus [Vosbeck 1975]
- L-Ala-4-nitroanilide + H2O -> L-Ala + 4-nitroaniline; Streptomyces griseus [Ben-Meir 1993]
- L-Ala-4-nitroanilide + H2O -> L-Ala + 4-nitroaniline (very low activity); Streptomyces septatus, Streptomyces septatus TH-2 [Arima 2004]
- L-Ala-OMe + L-Pro-OBzl -> L-Pro-L-Ala-OMe + benzyl alcohol; Streptomyces thermocyaneoviolaceus [Arima 2010a]
- L-alanine-4-nitroanilide + H2O -> L-Ala + 4-nitroaniline; Streptomyces thermocyaneoviolaceus, Streptomyces thermocyaneoviolaceus NBRC14271 [Usuki 2010]
- L-alanine-4-nitroanilide + H2O -> L-alanine + 4-nitroaniline; Streptomyces griseus [Papir 1998]
- L-alanine-4-nitroanilide + H2O -> L-alanine + 4-nitroaniline (good substrate); Streptomyces griseus [Ben-Meir 1993]
- L-Arg-4-nitroanilide + H2O -> L-Arg + 4-nitroaniline (low activity); Streptomyces septatus, Streptomyces septatus TH-2 [Arima 2004]
- L-Arg-OMe + beta-Ala-OBzl -> beta-Ala-L-Arg-OMe + benzyl alcohol; Streptomyces thermocyaneoviolaceus, Streptomyces thermocyaneoviolaceus NBRC14271 [Arima 2010b]
- L-Arg-OMe + L-Pro-OBzl -> c(L-Pro-L-Arg) + benzyl alcohol + methanol; Streptomyces thermocyaneoviolaceus [Arima 2010a]
- L-Arg-OMe + L-Pro-OBzl -> L-Pro-L-Arg-OMe + benzyl alcohol; Streptomyces thermocyaneoviolaceus [Arima 2010a]
- L-Asn-OMe + beta-Ala-OBzl -> beta-Ala-L-Asn-OMe + benzyl alcohol; Streptomyces thermocyaneoviolaceus, Streptomyces thermocyaneoviolaceus NBRC14271 [Arima 2010b]
- L-Asp-OMe + L-Pro-OBzl -> L-Pro-L-Asp-OMe + benzyl alcohol; Streptomyces thermocyaneoviolaceus [Arima 2010a]
- L-Glu-OMe + L-Pro-OBzl -> L-Pro-L-Glu-OMe + benzyl alcohol; Streptomyces thermocyaneoviolaceus [Arima 2010a]
- L-His-OMe + beta-Ala-OBzl -> beta-Ala-L-His-OMe + benzyl alcohol; Streptomyces thermocyaneoviolaceus, Streptomyces thermocyaneoviolaceus NBRC14271 [Arima 2010b]
- L-His-OMe + D-Pro-OBzl -> c(D-Pro-L-His) + benzyl alcohol + methanol; Streptomyces thermocyaneoviolaceus [Arima 2010a]
- L-His-OMe + D-Pro-OBzl -> D-Pro-L-His-OMe + benzyl alcohol; Streptomyces thermocyaneoviolaceus [Arima 2010a]
- L-His-OMe + L-Pro-OBzl -> c(L-Pro-L-His) + benzyl alcohol + methanol; Streptomyces thermocyaneoviolaceus [Arima 2010a]
- L-His-OMe + L-Pro-OBzl -> L-Pro-L-His-OMe + benzyl alcohol; Streptomyces thermocyaneoviolaceus [Arima 2010a]
- L-Ile-OMe + beta-Ala-OBzl -> beta-Ala-L-Ile-OMe + benzyl alcohol; Streptomyces thermocyaneoviolaceus, Streptomyces thermocyaneoviolaceus NBRC14271 [Arima 2010b]
- L-Ile-OMe + D-Pro-OBzl -> D-Pro-L-Ile-OMe + benzyl alcohol; Streptomyces thermocyaneoviolaceus [Arima 2010a]
- L-Ile-OMe + L-Pro-OBzl -> L-Pro-L-Ile-OMe + benzyl alcohol; Streptomyces thermocyaneoviolaceus [Arima 2010a]
- L-Leu-4-nitroanilide + H2O -> L-Leu + 4-nitroaniline (best substrate); Streptomyces griseus, Streptomyces septatus, Streptomyces septatus TH-2 [Arima 2004]
- L-Leu-4-nitroanilide + H2O -> L-Leu + 4-nitroaniline (preferred substrate of the wild-type enzyme); Streptomyces septatus, Streptomyces septatus TH-2 [Arima 2005]
- L-Leu-4-nitroanilide + H2O -> L-leucine + 4-nitroaniline; Streptomyces griseus [Arima 2006]
- L-Leu-NH2 + H2O -> L-Leu + NH3; Streptomyces septatus, Streptomyces septatus TH-2 [Arima 2005]
- L-Leu-O-methyl ester + H2O -> L-Leu + methanol; Streptomyces septatus, Streptomyces septatus TH-2 [Arima 2005]
- L-Leu-OEt + beta-Ala-OBzl + beta-Ala-OBzl -> beta-Ala-L-Leu-beta-Ala-OBzl + benzyl alcohol + ethanol; Streptomyces thermocyaneoviolaceus [Arima 2010b]
- L-Leu-OEt + beta-Ala-OBzl -> beta-Ala-L-Leu-OEt + benzyl alcohol; Streptomyces thermocyaneoviolaceus [Arima 2010b]
- L-Leu-OEt + D-Pro-OBzl -> D-Pro-L-Leu-OEt + benzyl alcohol; Streptomyces thermocyaneoviolaceus [Arima 2010a]
- L-Leu-OEt + L-Pro-OBzl -> L-Pro-L-Leu-OEt + benzyl alcohol; Streptomyces thermocyaneoviolaceus [Arima 2010a]
- L-leucine 4-nitroanilide + H2O -> L-leucine + 4-nitroaniline; Streptomyces griseus [Hershcovitz 2007]
- L-leucine-4-nitroanilide + H2O -> L-leucine + 4-nitroaniline; Streptomyces griseus [Spungin 1989, Vosbeck 1975, Ni 2003]
- L-leucine-4-nitroanilide + H2O -> L-leucine + 4-nitroaniline (best of the amino acid 4-nitroanilide substrates); Streptomyces griseus [Ben-Meir 1993, Papir 1998]
- L-Lys-4-nitroanilide + H2O -> L-Lys + 4-nitroaniline (low activity); Streptomyces griseus, Streptomyces septatus, Streptomyces septatus TH-2 [Arima 2004]
- L-Lys-OMe + beta-Ala-OBzl -> beta-Ala-L-Lys-OMe + benzyl alcohol; Streptomyces thermocyaneoviolaceus [Arima 2010b]
- L-Lys-OMe + L-Pro-OBzl -> L-Pro-L-Lys-OMe + benzyl alcohol; Streptomyces thermocyaneoviolaceus [Arima 2010a]
- L-lysine-4-nitroanilide + H2O -> L-lysine + 4-nitroaniline (good substrate); Streptomyces griseus [Ben-Meir 1993]
- L-Met-4-nitroanilide + H2O -> L-Met + 4-nitroaniline (low activity); Streptomyces griseus, Streptomyces septatus [Arima 2004]
- L-Met-OMe + beta-Ala-OBzl + beta-Ala-OBzl -> (beta-Ala)2-L-Met-OMe + benzyl alcohol; Streptomyces thermocyaneoviolaceus [Arima 2010b]
- L-Met-OMe + beta-Ala-OBzl + beta-Ala-OBzl -> beta-Ala-L-Met-beta-Ala-OBzl + benzyl alcohol + methanol; Streptomyces thermocyaneoviolaceus [Arima 2010b]
- L-Met-OMe + beta-Ala-OBzl -> beta-Ala-L-Met-OMe + benzyl alcohol; Streptomyces thermocyaneoviolaceus [Arima 2010b]
- L-Met-OMe + D-Pro-OBzl -> D-Pro-L-Met-OMe + benzyl alcohol; Streptomyces thermocyaneoviolaceus [Arima 2010a]
- L-Met-OMe + L-Met-OMe + beta-Ala-OBzl -> beta-Ala-L-Met-L-Met-OMe + benzyl alcohol + methanol; Streptomyces thermocyaneoviolaceus [Arima 2010b]
- L-Met-OMe + L-Pro-OBzl -> L-Pro-L-Met-OMe + benzyl alcohol; Streptomyces thermocyaneoviolaceus [Arima 2010a]
- L-methionine-4-nitroanilide + H2O -> L-methionine + 4-nitroaniline (very good substrate); Streptomyces griseus [Ben-Meir 1993]
- L-Phe-4-nitroanilide + H2O -> L-Phe + 4-nitroaniline; Streptomyces septatus, Streptomyces septatus TH-2 [Arima 2005]
- L-Phe-4-nitroanilide + H2O -> L-Phe + 4-nitroaniline (low activity); Streptomyces griseus, Streptomyces septatus [Arima 2004]
- L-Phe-NH2 + H2O -> L-Phe + NH3; Streptomyces septatus [Arima 2005]
- L-Phe-O-methyl ester + H2O -> L-Phe + methanol; Streptomyces septatus [Arima 2005]
- L-Phe-OEt + beta-Ala-OBzl + beta-Ala-OBzl -> beta-Ala-L-Phe-beta-Ala-OBzl + benzyl alcohol + ethanol; Streptomyces thermocyaneoviolaceus [Arima 2010b]
- L-Phe-OEt + beta-Ala-OBzl -> beta-Ala-L-Phe-OEt + benzyl alcohol; Streptomyces thermocyaneoviolaceus [Arima 2010b]
- L-Phe-OEt + D-Pro-OBzl -> D-Pro-L-Phe-OEt + benzyl alcohol; Streptomyces thermocyaneoviolaceus [Arima 2010a]
- L-Phe-OEt + L-Phe-OEt + beta-Ala-OBzl -> beta-Ala-L-Phe-L-Phe-OMe + benzyl alcohol + ethanol; Streptomyces thermocyaneoviolaceus [Arima 2010b]
- L-Phe-OEt + L-Pro-OBzl -> L-Pro-L-Phe-OEt + benzyl alcohol; Streptomyces thermocyaneoviolaceus [Arima 2010a]
- L-phenylalanine ethyl ester + L-phenylalanine + H2O -> L-Phe-L-Phe + cyclo(L-phenylalanine-L-phenylalanine) + L-Phe-L-Phe ethyl ester (assay at 50°C); Streptomyces thermocyaneoviolaceus, Streptomyces thermocyaneoviolaceus NBRC14271 [Usuki 2010]
- L-phenylalanine-4-nitroanilide + H2O -> L-Phe + 4-nitroaniline; Streptomyces thermocyaneoviolaceus, Streptomyces thermocyaneoviolaceus NBRC14271 [Usuki 2010]
- L-phenylalanine-4-nitroanilide + H2O -> L-phenylalanine + 4-nitroaniline (very good substrate); Streptomyces griseus [Ben-Meir 1993]
- L-Pro-4-nitroanilide + H2O -> L-Pro + 4-nitroaniline (very low activity); Streptomyces septatus [Arima 2004]
- L-Pro-OMe + beta-Ala-OBzl + beta-Ala-OBzl -> L-Pro-(beta-Ala)2-OBzl + methanol + benzyl alcohol; Streptomyces thermocyaneoviolaceus [Arima 2010b]
- L-Pro-OMe + beta-Ala-OBzl -> L-Pro-beta-Ala-OBzl + methanol; Streptomyces thermocyaneoviolaceus [Arima 2010b]
- L-proline-4-nitroanilide + H2O -> L-proline + 4-nitroaniline (good substrate); Streptomyces griseus [Ben-Meir 1993]
- L-proline-p-nitroanilide + H2O -> L-Pro + 4-nitroaniline; Streptomyces thermocyaneoviolaceus, Streptomyces thermocyaneoviolaceus NBRC14271 [Usuki 2010]
- L-Ser-OMe + L-Pro-OBzl -> L-Pro-L-Ser-OMe + benzyl alcohol; Streptomyces thermocyaneoviolaceus [Arima 2010a]
- L-Thr-OMe + beta-Ala-OBzl -> beta-Ala-L-Thr-OMe + benzyl alcohol; Streptomyces thermocyaneoviolaceus [Arima 2010b]
- L-Thr-OMe + L-Pro-OBzl -> L-Pro-L-Thr-OMe + benzyl alcohol; Streptomyces thermocyaneoviolaceus [Arima 2010a]
- L-Thr-OMe + L-Thr-OMe -> (L-Thr)2-OMe + methanol; Streptomyces thermocyaneoviolaceus [Arima 2010b]
- L-Thr-OMe + L-Thr-OMe -> L-Thr-L-Thr-OMe + methanol; Streptomyces thermocyaneoviolaceus [Arima 2010a]
- L-Trp-OMe + beta-Ala-OBzl -> beta-Ala-L-Trp-OMe + benzyl alcohol; Streptomyces thermocyaneoviolaceus [Arima 2010b]
- L-Trp-OMe + D-Pro-OBzl -> D-Pro-L-Trp-OMe + benzyl alcohol; Streptomyces thermocyaneoviolaceus [Arima 2010a]
- L-Trp-OMe + L-Pro-OBzl -> L-Pro-L-Trp-OMe + benzyl alcohol; Streptomyces thermocyaneoviolaceus [Arima 2010a]
- L-Tyr-OMe + beta-Ala-OBzl + beta-Ala-OBzl -> (beta-Ala)2-L-Tyr-OMe + benzyl alcohol; Streptomyces thermocyaneoviolaceus [Arima 2010b]
- L-Tyr-OMe + beta-Ala-OBzl -> beta-Ala-L-Tyr-OMe + benzyl alcohol; Streptomyces thermocyaneoviolaceus [Arima 2010b]
- L-Tyr-OMe + D-Pro-OBzl -> D-Pro-L-Tyr-OMe + benzyl alcohol; Streptomyces thermocyaneoviolaceus [Arima 2010a]
- L-Tyr-OMe + L-Pro-OBzl -> L-Pro-L-Tyr-OMe + benzyl alcohol; Streptomyces thermocyaneoviolaceus [Arima 2010a]
- L-Tyr-OMe + L-Tyr-OMe + beta-Ala-OBzl -> beta-Ala-L-Tyr-L-Tyr-OMe + benzyl alcohol + methanol; Streptomyces thermocyaneoviolaceus [Arima 2010b]
- L-Val-OBzl + L-Val-OBzl -> L-Val-L-Val-OBzl + benzyl alcohol; Streptomyces thermocyaneoviolaceus [Arima 2010a]
- L-Val-OMe + beta-Ala-OBzl + beta-Ala-OBzl -> (beta-Ala)2-L-Val-OMe + benzyl alcohol; Streptomyces thermocyaneoviolaceus [Arima 2010b]
- L-Val-OMe + beta-Ala-OBzl -> beta-Ala-L-Val-OMe + benzyl alcohol; Streptomyces thermocyaneoviolaceus [Arima 2010b]
- L-Val-OMe + D-Pro-OBzl -> D-Pro-L-Val-OMe + benzyl alcohol; Streptomyces thermocyaneoviolaceus [Arima 2010a]
- L-Val-OMe + L-Pro-OBzl -> L-Pro-L-Val-OMe + benzyl alcohol; Streptomyces thermocyaneoviolaceus [Arima 2010a]
- L-valine-4-nitroanilide + H2O -> L-valine + 4-nitroaniline; Streptomyces griseus [Papir 1998]
- L-valine-4-nitroanilide + H2O -> L-valine + 4-nitroaniline (good substrate); Streptomyces griseus [Ben-Meir 1993]
- Leu-4-nitroanilide + H2O -> Leu + 4-nitroaniline; Streptomyces griseus [Ercan 2006]
- Leu-4-nitroanilide + H2O -> Leu + 4-nitroaniline (12.2% of the activity with Lys-4-nitroanilide); Saccharomyces cerevisiae [Herrera-Camacho 2000]
- Leu-4-nitroanilide + H2O -> Leu + 4-nitroaniline (assay at pH 8.0, 30°C); Streptomyces griseus [Ercan 2010]
- Leu-Gly-Gly + H2O -> Leu + Gly-Gly; Streptomyces griseus [Vosbeck 1975]
- Lys-4-nitroanilide + H2O -> Lys + 4-nitroaniline; Saccharomyces cerevisiae, Streptomyces griseus [Herrera-Camacho 2004, Herrera-Camacho 2000, Ercan 2006]
- Met-4-nitroanilide + H2O -> Met + 4-nitroaniline; Streptomyces griseus [Ercan 2006]
- Met-enkephalin + H2O -> ? (substrate is a pentapeptide with sequence Tyr-Gly-Gly-Phe-Met, stepwise degradation from the N-terminus); Staphylococcus aureus, Staphylococcus aureus NCTC8325-4 [Odintsov 2005]
- peptide + H2O -> ? (high preference towards large hydrophobic amino terminus residues); Streptomyces griseus [Gilboa 2001]
- peptide + H2O -> ? (substrate specificity); Streptomyces griseus [Vosbeck 1975]
- Pro-4-nitroanilide + H2O -> Pro + 4-nitroaniline (11.7% of the activity with Lys-4-nitroanilide); Saccharomyces cerevisiae [Herrera-Camacho 2000]
- the thermostable enzyme prefers large hydrophobic N-terminal residues in its peptide and protein substrates, a single proton transfer is involved in catalysis at pH 8.0, whereas two proton transfers are implicated at pH 6.5; products: (not stated); Streptomyces griseus [Hershcovitz 2007]
- Val-4-nitroanilide + H2O -> Val + 4-nitroaniline; Streptomyces griseus [Ercan 2006]

Metals and ions:
- Ca2+ and Co2+ do not affect the enzyme's substrate specificity at 0.1-1 mM; Streptomyces septatus [Arima 2004]
- determination of metal ion identity; Staphylococcus aureus [Odintsov 2005]
- substitution of the Zn2+ ion by Mn2+ or Co2+ results in altered substrate specificity, e.g. the Co2+ containing enzyme highly prefers L-alanine-4-nitroanilide; Streptomyces griseus [Ben-Meir 1993]
- the enzyme possesses dinuclear metal cluster; Streptomyces sp. [Ercan 2000]
- Ca2+; Streptomyces griseus [Fundoiano-Hershcovitz 2004]
- Ca2+ (activates); Streptomyces griseus [Ercan 2006]
- Ca2+ (activates about 6fold, non-cooperative binding); Streptomyces griseus [Spungin 1989]
- Ca2+ (activates and stabilizes, influences substrate specificity, Asp173 and Asp174 are key residues in Ca2+ binding and important for enzyme activity, residues Asp3, Ile4, Asp262, and Asp266 are also involved in calcium binding but are important for enzyme stabilization, overview, binding capacity of recombinant wild-type and mutant enzymes, overview); Streptomyces griseus [Arima 2006]
- Ca2+ (activates the enzyme with some substrates, about 3fold with L-Leu-4-nitroanilide, and affects substrate specificity, e.g. decreases the activity with Lys-4-nitroanilide); Streptomyces griseus [Arima 2004]
- Ca2+ (activates, binds to the enzyme, activation level with different enzyme substrates, overview); Streptomyces griseus [Ben-Meir 1993]
- Ca2+ (activates, enhances stability of the enzyme, modulates the enzyme activity and affinity towards substrates and inhibitors in a structure-dependent manner, binding structure); Streptomyces griseus [Papir 1998]
- Ca2+ (activation); Streptomyces griseus [Maras 1996]
- Ca2+ (affects metal binding, inhibition, and entropy of activation of the enzyme); Streptomyces griseus [Hasselgren 2001]
- Ca2+ (location of binding site is in about 25 A distance from the zinc binding site, determination of structural environment); Streptomyces griseus [Greenblatt 1997]
- Ca2+ (modulating the enzyme activity); Streptomyces griseus [Gilboa 2000]
- Ca2+ activates; Streptomyces griseus [Hershcovitz 2007]
- Cd2+ (dinuclear metal-enzyme derivative, structure); Streptomyces sp. [Ercan 2000]
- Cd2+ (metal binding modelling using titration, kinetic, and thermodynamic data, dinuclear metal enzyme, sequential binding to two metal binding sites, affected by Ca2+); Streptomyces griseus [Hasselgren 2001]
- Co2+ (activity is strictly dependent on, maximal activity at 0.5 mM CoCl2); Saccharomyces cerevisiae [Herrera-Camacho 2000]
- Co2+ (dinuclear metal-enzyme derivative, structure); Streptomyces sp. [Ercan 2000]
- Co2+ (metalloenzyme containing Co2+ in its structure); Saccharomyces cerevisiae [Herrera-Camacho 2004]
- Co2+ (slightly activating at 0.1-1 mM); Streptomyces griseus [Arima 2004]
- Co2+ (the enzyme contains two metal ions with high occupancy and a third metal ion with low occupancy at the active site of the enzyme molecule, Glu319 and a water molecule are bridging, Glu253, His348, His381, Tyr355, and Asp383 are involved in metal binding, structure analysis); Staphylococcus aureus [Odintsov 2005]
- Mn2+ (dinuclear metal-enzyme derivative, structure); Streptomyces sp. [Ercan 2000]
- Ni2+ (dinuclear metal-enzyme derivative, structure); Streptomyces sp. [Ercan 2000]
- Zn2+ (2 mol zinc per mol of enzyme, binding structure); Streptomyces griseus [Gilboa 2000, Papir 1998]
- Zn2+ (2 mol zinc per mol of enzyme, tightly bound at the active site in a distance of 3.6 A of each other, determination of structural environment); Streptomyces griseus [Greenblatt 1997]
- Zn2+ (2 mol/mol of protein, tightly bound, zinc coordination amino acid residues are conserved in similar enzymes); Streptomyces griseus [Maras 1996]
- Zn2+ (dizinc enzyme); Streptomyces griseus [Ercan 2006]
- Zn2+ (double-zinc exopeptidase); Streptomyces griseus [Gilboa 2001]
- Zn2+ (metalloprotease, dependent on); Streptomyces griseus [Spungin 1989, Ben-Meir 1993]
- Zn2+ (the enzyme contains two metal ions with high occupancy and a third metal ion with low occupancy at the active site of the enzyme molecule, Glu319 and a water molecule are bridging, Glu253, His348, His381, Tyr355, and Asp383 are involved in metal binding, structure analysis); Staphylococcus aureus [Odintsov 2005]
- Zn2+ (the enzyme is a double-zinc aminopeptidase); Streptomyces griseus [Fundoiano-Hershcovitz 2004]
- Zn2+ (the enzyme is a double-zinc aminopeptidase, metal ions are bound at the active site); Streptomyces griseus [Arima 2006]
- Zn2+ (the enzyme is a double-zinc aminopeptidase, the metal ions are bound at the active site, binding structure analysis); Streptomyces griseus [Reiland 2004]
- Zn2+ (the enzyme is a double-zinc exopeptidase, binding structure, overview); Streptomyces griseus [Gilboa 2000]
- Zn2+ (zinc-metallo-exoprotease); Streptomyces griseus [Ni 2003]
- Zn2+ double-zinc aminopeptidase; Streptomyces griseus [Hershcovitz 2007]

Enzyme: EC 3.4.11.24: aminopeptidase S.
Protein:
- Streptomyces griseus, Streptomyces sp., Saccharomyces cerevisiae, Staphylococcus aureus, Staphylococcus aureus NCTC8325-4, Streptomyces thermocyaneoviolaceus, Streptomyces thermocyaneoviolaceus NBRC14271 [Papir 1998, Almog 1993, Ni 2003, Gilboa 2001, Reiland 2004, Jankiewicz 2003, Arima 2004, Ercan 2000, Herrera-Camacho 2004, Odintsov 2005, Hasselgren 2001, Herrera-Camacho 2000, Hershcovitz 2007, Arima 2010a, Usuki 2010, Arima 2010b, Ercan 2010]
- DSM 40855; Streptomyces griseus [Fundoiano-Hershcovitz 2004]
- aminopeptidase 1 and 2, i.e. AP-1 and AP-2; Streptomyces griseus [Vosbeck 1975]
- enzyme purified from commercial product; Streptomyces griseus [Ben-Meir 1993]
- purified enzyme from commercial product; Streptomyces griseus [Greenblatt 1997]
- ap12875 (Q5WA30); Streptomyces griseus [Arima 2006]
- SGR_5809 (P80561); Streptomyces griseus [Spungin 1989, Ercan 2006]
- SGR_5809 (P80561) (SGR_5809 (P80561): purified enzyme); Streptomyces griseus [Gilboa 2000]
- SGR_5809 (P80561) (large scale purified from commercial product); Streptomyces griseus [Maras 1996]
- Ssap (Q75V72); Streptomyces septatus, Streptomyces septatus TH-2 [Arima 2004]
- Ssap (Q75V72) (gene Ssap); Streptomyces septatus, Streptomyces septatus TH-2 [Arima 2005]

References:
[Gilboa 2000] Gilboa, R.; Greenblatt, H.M.; Perach, M.; Spungin-Bialik, A.; Lessel, U.; Wohlfahrt, G.; Schomburg, D.; Blumberg, S.; Shoham, G. Interactions of Streptomyces griseus aminopeptidase with a methionine product analogue: a structural study at 1.53 A resolution (2000), Acta Crystallogr. Sect. D, D56, 551-558.
[Spungin 1989] Spungin, A.; Blumberg, S. Streptomyces griseus aminopeptidase is a calcium-activated zinc metalloprotein. Purification and properties of the enzyme (1989), Eur. J. Biochem., 183, 471-477.
[Ben-Meir 1993] Ben-Meir, D.; Spungin, A.; Ashkenazi, R.; Blumberg, S. Specificity of Streptomyces griseus aminopeptidase and modulation of activity by divalent metal ion binding and substitution (1993), Eur. J. Biochem., 212, 107-112.
[Maras 1996] Maras, B.; Greenblatt, H.M.; Shoham, G.; Spungin-Bialik, A.; Blumberg, S.; Barra, D. Aminopeptidase from Streptomyces griseus: primary structure and comparison with other zinc-containing aminopeptidases (1996), Eur. J. Biochem., 236, 843-846.
[Papir 1998] Papir, G.; Spungin-Bialik, A.; Ben-Meir, D.; Fudim, E.; Gilboa, R.; Greenblatt, H.M.; Shoham, G.; Lessel, U.; Schomburg, D.; Ashkenazi, R.; Blumberg, S. Inhibition of Streptomyces griseus aminopeptidase and effects of calcium ions on catalysis and binding--comparisons with the homologous enzyme Aeromonas proteolytica aminopeptidase (1998), Eur. J. Biochem., 258, 313-319.
[Vosbeck 1975] Vosbeck, K.D.; Greenberg, B.D.; Awad, W.M., Jr. The proteolytic enzymes of the K-1 strain of Streptomyces griseus obtained from a commercial preparation (Pronase). Specificity and immobilization of aminopeptidase (1975), J. Biol. Chem., 250, 3981-3987.
[Almog 1993] Almog, O.; Greenblatt, H.M.; Spungin, A.; Ben-Meir, D.; Blumberg, S.; Shoham, G. Crystallization and preliminary crystallographic analysis of Streptomyces griseus aminopeptidase (1993), J. Mol. Biol., 230, 342-344.
[Greenblatt 1997] Greenblatt, H.M.; Almog, O.; Maras, B.; Spungin-Bialik, A.; Barra, D.; Blumberg, S.; Shoham, G. Streptomyces griseus aminopeptidase: X-ray crystallographic structure at 1.75 A resolution (1997), J. Mol. Biol., 265, 620-636.
[Ni 2003] Ni, S.X.; Cossar, D.; Man, A.; Norek, K.; Miller, D.; Kearse, C.; Tsvetnitsky, V. Purification and characterization of recombinant Streptomyces griseus aminopeptidase (2003), Protein Expr. Purif., 30, 62-68.
[Gilboa 2001] Gilboa, R.; Spungin-Bialik, A.; Wohlfahrt, G.; Schomburg, D.; Blumberg, S.; Shoham, G. Interactions of Streptomyces griseus aminopeptidase with amino acid reaction products and their implications toward a catalytic mechanism (2001), Proteins, 44, 490-504.
[Reiland 2004] Reiland, V.; Gilboa, R.; Spungin-Bialik, A.; Schomburg, D.; Shoham, Y.; Blumberg, S.; Shoham, G. Binding of inhibitory aromatic amino acids to Streptomyces griseus aminopeptidase (2004), Acta Crystallogr. Sect. D, 60, 1738-1746.
[Jankiewicz 2003] Jankiewicz, U.; Bielawski, W. The properties and functions of bacterial aminopeptidases (2003), Acta Microbiol. Pol., 52, 217-231.
[Arima 2005] Arima, J.; Uesugi, Y.; Iwabuchi, M.; Hatanaka, T. Alteration of leucine aminopeptidase from Streptomyces septatus TH-2 to phenylalanine aminopeptidase by site-directed mutagenesis (2005), Appl. Environ. Microbiol., 71, 7229-7235.
[Arima 2004] Arima, J.; Iwabuchi, M.; Hatanaka, T. Gene cloning and overproduction of an aminopeptidase from Streptomyces septatus TH-2, and comparison with a calcium-activated enzyme from Streptomyces griseus (2004), Biochem. Biophys. Res. Commun., 317, 531-538.
[Ercan 2000] Ercan, A.; Park, H.I.; Ming, L.J. Remarkable enhancement of the hydrolyses of phosphoesters by dinuclear centers: Streptomyces aminopeptidase as a 'natural model system' (2000), Chem. Commun. (Camb.), 1, 2501-2502.
[Fundoiano-Hershcovitz 2004] Fundoiano-Hershcovitz, Y.; Rabinovitch, L.; Langut, Y.; Reiland, V.; Shoham, G.; Shoham, Y. Identification of the catalytic residues in the double-zinc aminopeptidase from Streptomyces griseus (2004), FEBS Lett., 571, 192-196.
[Herrera-Camacho 2004] Herrera-Camacho, I.; Lopez-Garcia, A.; Millan-Perez-Pena, L. Aminopeptidase yscCO-II (2004), Handbook of proteolytic enzymes (Barrett, A. J. , Rawlings, N. D. , Woessner, J. F. , eds. ) Academic Press, 1, 1016-1017.
[Odintsov 2005] Odintsov, S.G.; Sabala, I.; Bourenkov, G.; Rybin, V.; Bochtler, M. Staphylococcus aureus aminopeptidase S is a founding member of a new peptidase clan (2005), J. Biol. Chem., 280, 27792-27799.
[Arima 2006] Arima, J.; Uesugi, Y.; Uraji, M.; Yatsushiro, S.; Tsuboi, S.; Iwabuchi, M.; Hatanaka, T. Modulation of Streptomyces leucine aminopeptidase by calcium: identification and functional analysis of key residues in activation and stabilization by calcium (2006), J. Biol. Chem., 281, 5885-5894.
[Hasselgren 2001] Hasselgren, C.; Park, H.I.; Ming, L.J. Metal ion binding and activation of Streptomyces griseus dinuclear aminopeptidase: cadmium(II) binding as a model (2001), J. Biol. Inorg. Chem., 6, 120-127.
[Herrera-Camacho 2000] Herrera-Camacho, I.; Morales-Monterrosas, R.; Quiroz-Alvarez, R. Aminopeptidase yscCo-II: a new cobalt-dependent aminopeptidase from yeast-purification and biochemical characterization (2000), Yeast, 16, 219-229.
[Ercan 2006] Ercan, A.; Park, H.I.; Ming, L.-J. A moonlighting dizinc aminopeptidase from Streptomyces griseus: mechanisms for peptide hydrolysis and the 4 x 1010-fold acceleration of the alternative phosphodiester hydrolysis (2006), Biochemistry, 45, 13779-13793.
[Hershcovitz 2007] Hershcovitz, Y.F.; Gilboa2, R.; Reiland, V.; Shoham, G.; Shoham, Y. Catalytic mechanism of SGAP, a double-zinc aminopeptidase from Streptomyces griseus (2007), FEBS J., 274, 3864-3876.
[Arima 2010a] Arima, J.; Morimoto, M.; Usuki, H.; Mori, N.; Hatanaka, T. The aminolysis reaction of streptomyces S9 aminopeptidase promotes the synthesis of diverse prolyl dipeptides (2010), Appl. Environ. Microbiol., 76, 4109-4112.
[Usuki 2010] Usuki, H.; Uesugi, Y.; Arima, J.; Yamamoto, Y.; Iwabuchi, M.; Hatanaka, T. Engineered transaminopeptidase, aminolysin-S for catalysis of peptide bond formation to give linear and cyclic dipeptides by one-pot reaction (2010), Chem. Commun. (Camb. ), 46, 580-582.
[Arima 2010b] Arima, J.; Morimoto, M.; Usuki, H.; Mori, N.; Hatanaka, T. Beta-alanyl peptide synthesis by Streptomyces S9 aminopeptidase (2010), J. Biotechnol., 147, 52-58.
[Ercan 2010] Ercan, A.; Tay, W.M.; Grossman, S.H.; Ming, L.J. Mechanistic role of each metal ion in Streptomyces dinuclear aminopeptidase: PEPTIDE hydrolysis and 7x10(10)-fold rate enhancement of phosphodiester hydrolysis (2010), J. Inorg. Biochem., 104, 19-29.